Reaction: 3-(methylsulfanyl)propanoyl-CoA (MNXM10065) + an oxidized electron-transfer flavoprotein (MNXM53428) = 3-(methylsulfanyl)acryloyl-CoA (MNXM12264) + a reduced electron-transfer flavoprotein (MNXM2229)
Not balanced or not checked.

The same reaction in each source database:
- MetaCyc: 3-(methylsulfanyl)propanoyl-CoA + an oxidized electron-transfer flavoprotein + H+ => 3-(methylsulfanyl)acryloyl-CoA + a reduced electron-transfer flavoprotein
- ModelSEED: H+ + 3-S-methylthiopropionyl-CoA + ETF-Oxidized = methylthioacryloyl-CoA + ETF-Reduced

Names: 3-(methylsulfanyl)propanoyl-CoA 2-dehydrogenase
EC numbers: 1.3.99.41 (3-(methylsulfanyl)propanoyl-CoA 2-dehydrogenase)
Source identifiers: MetaCyc RXN-12572, ModelSEED rxn47075
MetaNetX MNXR151006
